Fermentation to Lactate (MetaCyc pathway class)

ModelSEED biochemistry holds 44 reactions in this class.

Broader classes: Fermentation to Short-Chain Fatty Acids; ; Generation of Precursor Metabolite and Energy

Narrower classes: pyruvate fermentation to lactate

Pathways whose reactions all fall in this class (24):
- acetaldehyde biosynthesis I (1 reactions)
- acetate and ATP formation from acetyl-CoA I (2 reactions)
- Bifidobacterium shunt (20 reactions)
- D-sorbitol biosynthesis I (3 reactions)
- D-sorbitol degradation II (2 reactions)
- ethanol degradation I (2 reactions)
- glycolysis I (from glucose 6-phosphate) (15 reactions)
- glycolysis II (from fructose 6-phosphate) (12 reactions)
- glycolysis III (from glucose) (14 reactions)
- heterolactic fermentation (25 reactions)
- hexitol fermentation to lactate, formate, ethanol and acetate (21 reactions)
- homolactic fermentation (15 reactions)
- mannitol degradation I (1 reactions)
- pentose phosphate pathway (oxidative branch) I (4 reactions)
- pyruvate fermentation to acetate and lactate I (4 reactions)
- pyruvate fermentation to acetate and lactate II (5 reactions)
- pyruvate fermentation to acetate I (4 reactions)
- pyruvate fermentation to acetate II (3 reactions)
- pyruvate fermentation to acetate IV (3 reactions)
- pyruvate fermentation to acetate VII (4 reactions)
- pyruvate fermentation to ethanol I (3 reactions)
- pyruvate fermentation to ethanol III (4 reactions)
- pyruvate fermentation to lactate (1 reactions)
- reductive monocarboxylic acid cycle (3 reactions)